DNA replication ATP-dependent helicase/nuclease Dna2
KEGG ortholog K10742
Symbol: DNA2
EC: 5.6.2.3, 3.1.-.-

Pathways
- DNA replication (map03030)
- Homologous recombination (map03440)

Diseases
- Seckel syndrome (H00992)
- Progressive external ophthalmoplegia (H01118)
- Rothmund-Thomson syndrome (H01734)

Functional classification
- KEGG Orthology (KO) > Brite Hierarchies > Protein families: genetic information processing > DNA replication proteins
- Enzymes > 5. Isomerases > 5.6  Isomerases altering macromolecular conformation > 5.6.2  Enzymes altering nucleic acid conformation > 5.6.2.3  DNA 5'-3' helicase
- DNA replication proteins > Eukaryotic type > DNA Replication Elongation Factors > Other elongation factors
- DNA replication proteins > Prokaryotic type > DNA Replication Elongation Factors > Elongation factors (archaeal) > Other elongation factors

Genes in model organisms
- Homo sapiens (human): DNA2
- Mus musculus (house mouse): Dna2
- Drosophila melanogaster (fruit fly): Dna2
- Caenorhabditis elegans (nematode): dna-2
- Saccharomyces cerevisiae (budding yeast): DNA2
- Arabidopsis thaliana (thale cress): emb2411
- Rattus norvegicus (rat): Dna2
- Danio rerio (zebrafish): dna2
- Schizosaccharomyces pombe (fission yeast): dna2
- Oryza sativa japonica (Japanese rice): 4336807

Cross-references
- GO: 0043139 0017108

References
- Gloor JW et al. Biochemical analyses indicate that binding and cleavage specificities define the ordered processing of human Okazaki fragments by Dna2 and FEN1. Nucleic Acids Res 40:6774-86 (2012) doi:10.1093/nar/gks388
- Chen X et al. Cell cycle regulation of DNA double-strand break end resection by Cdk1-dependent Dna2 phosphorylation. Nat Struct Mol Biol 18:1015-9 (2011) doi:10.1038/nsmb.2105
